O-acetyl-L-seryl-[protein] (cpd42860) in ModelSEED biochemistry

Formed in:
- Acetyl-CoA + L-seryl-[protein] <=> CoA + O-acetyl-L-seryl-[protein] (rxn54658)
- Aspirin + L-seryl-[protein] <=> SALC + O-acetyl-L-seryl-[protein] (rxn54675)